Caption: Research roadmap for context-dependent ALKBH5 biology and therapeutic translation. The central unresolved question in the field is what determines whether ALKBH5 exerts protective or pathogenic effects in a given biological context. Four interconnected research priorities are highlighted. Mechanism focuses on defining direct ALKBH5 substrates, m6A sites, reader dependencies, and RNA fate outcomes. Context addresses the influence of cell type, disease stage, tissue niche, post-translational modifications, metabolic state, and signaling background on ALKBH5 function. Biomarkers emphasize patient stratification using ALKBH5 expression, substrate signatures, post-translational state, and immune contexture. Translation focuses on context-matched therapeutic strategies, including inhibition, activation, or pathway correction. The connecting arrows indicate that mechanistic findings inform biomarker development, contextual variables determine therapeutic direction, and integrated analysis is required to explain why the same demethylase can produce divergent biological outcomes
Paper: Context-dependent functions of ALKBH5: a mechanistic framework linking cellular stress responses, immune regulation, viral infection, and therapeutic vulnerabilities. M. Azeem Riaz, et al. Front Immunol. 2026 May 01;17(NA). PMC13176281, F3
Pathway figure: Research roadmap for context-dependent ALKBH5 biology and therapeutic translation
